Possible Homo sapiens genes, matched automatically to the figure's text: PTGER2, PTGS2, CBR1
Possible Mus musculus genes, matched automatically to the figure's text: Ptger2, Ptgs2, Cbr1

Caption: Potential mechanism involved in increasing luteoprotective PGE2 level and the PGE2:PGF2α ratio during the maternal recognition of pregnancy in the pig - involvement of estradiol-17β, PGE2 and endometrial PGE2 receptors (PTGER2) in PGE2 positive feedback loop in the porcine endometrium.The primary conceptus signal, E2 and another conceptus factor - PGE2 regulate the protein expression of endometrial PG synthesis pathway enzymes to favor production of luteoprotective PGE2. E2 up-regulates PTGS2 and PGE synthase protein expression and down-regulates endometrial PGFS and CBR1 protein concentrations increasing PGE2 secretion and the PGE2:PGF2α ratio. PGE2 acts through endometrial PTGER2 receptor, activates cAMP signaling pathway and elevates the mRNA and protein expression of enzymes involved in PGE2synthesis (PTGS2 and mPGES-1) and its own secretion in the endometrium.
Paper: Estradiol-17β, prostaglandin E2 (PGE2) and the prostaglandin E2 receptor are involved in PGE2 positive feedback loop in the porcine endometrium. Agnieszka Waclawik, et al. Endocrinology. 2009 Aug;150(8):3823-3832. PMC2714846, F6
Pathway figure: Estradiol-17B, prostaglandin E2 (PGE2) and the prostaglandin E2 receptor are involved in PGE2 positive feedback loop in the porcine endometrium
